Caption: Redox regulation of stress-responsive kinase (SAPK) signaling pathways. In most cases, activation of the SAPK pathway transduces an oxidative stress signal to cell death. Under nonstressed conditions, apoptosis-regulating signal kinase 1(ASK1) is inhibited by the reduced form of thioredoxin (Trx) or glutaredoxin (Grx). Increased oxidative stress causes oxidation of Trx and Grx and releases ASK1 to form an active multimeric complex with proper trans- or autophosphorylation. The activation of ASK1 subsequently leads to activation of c-Jun N-terminal kinase (JNK) and p38-MAPK, resulting in induction of cell death. JNK can also be inhibited by complex formation with glutathione S-transferase-π (GST-π) under nonstressed conditions, and can be activated by ROS in a similar fashion as ASK1. Negative regulatory molecules include the Ser/Thr phosphatase 5 (PP5), which inhibits ASK1 kinase activity by causing its dephosphorylation, and heat-shock protein 72 (Hsp72), which inhibits JNK activity. *Site of redox regulation. Grey, Active forms of the proteins.
Paper: Redox Regulation of Cell Survival. Dunyaporn Trachootham, et al. Antioxid Redox Signal. 2008 Aug;10(8):1343-1374. PMC2932530, F8
Pathway figure: Redox regulation of stress-responsive kinase (SAPK) signaling pathways
